# TAGLN
Type: protein
Organism: Homo sapiens
Identifier: Q01995
Protein name: Transgelin

Curated causal relations that act on it:
1. SRF (Serum response factor) increases the expression of TAGLN by transcriptional regulation (indirect).
  Evidence (PMID 21673106; Homo sapiens): The contractile phenotype of smooth muscle (sm) cells is controlled by serum response factor (srf), which drives the expression of sm-specific genes including sm alpha-actin, sm22, and others.
2. TGFB1 (Transforming growth factor beta-1 proprotein) increases the expression of TAGLN by transcriptional regulation (indirect).
  Evidence (PMID 20846954; Homo sapiens; Regulation): We used diploid human lung fibroblasts (WI38 cells) induced by TGFβ to differentiate into myofibroblast-like cells. In order to characterize this system, we first studied the expression of the myofibroblast marker genes ACTA2 (coding for smooth muscle α-actin; SMA), COL4A1 (encoding collagen type IV α1) and SM22A (coding for smooth muscle protein 22-α). As shown in Figure 1A and B, TGFβ induced the expression all three genes.
3. PRKCD (Protein kinase C delta type) down-regulates the activity of TAGLN by phosphorylation at Ser181 (VIGLQMGsNRGASQA).
  Evidence (PMID 11053353; in vitro): Of the three consensus protein kinase C or casein kinase II phosphorylation sites in SM22, only Ser-181 was readily phosphorylated by protein kinase C in vitro, and such phosphorylation greatly decreased actin binding.
4. HOXB8 (Homeobox protein Hox-B8) represses the expression of TAGLN by transcriptional regulation.
  Evidence (PMID 15886193; Rattus norvegicus, A10 cell): Results from these experiments demonstrated that in 10T1/2 cells Hoxa10-1 increased the activity of the telokin promoter 3-fold without affecting the activity of the other promoters analyzed (Fig. 2A). Similar results were also observed in A10 SMC (data not shown). In contrast, Hoxb8 significantly repressed the activity of the telokin, smooth muscle α-actin, and SM22α promoters by 70, 50, and 70%, respectively